Relations of Homo sapiens SORBS1 in Comparative Toxicogenomics Database, through Pathway Commons
This database curates links between chemicals and genes. Its gene-to-gene pairs are inferred by rule, often only because both genes are linked to the same chemical, so the cited papers may not show a direct effect.

SORBS1 has its expression controlled by INS [PMID 28628672]; NOG [PMID 27188386].
SORBS1 has its state changed by ADIPOQ [PMID 19081562, 27156127]; AKR1C3 [PMID 19010312, 20036328, 27156127]; BMP15 [PMID 22366471, 27156127]; BMP2 [PMID 23313114, 27156127]; CGA [PMID 19501113, 20378682, 22451503, 27156127]; CGB3 [PMID 8263139, 18191855, 19368227, 20130263, 22429990, 22461451 and 2 more]; CGB5 [PMID 8263139, 18191855, 19368227, 20130263, 22429990, 22461451 and 2 more]; CGB8 [PMID 8263139, 18191855, 19368227, 20130263, 22429990, 22461451 and 2 more]; COMT [PMID 15288375, 27156127]; CYP19A1 [PMID 9435150, 16024248, 16030167, 16054388, 16569475, 21259292 and 4 more]; CYP1A1 [PMID 27156127, 31374317]; CYP2C19 [PMID 9714305, 27156127]; ESR1 [PMID 16061840, 27156127]; ESRRA [PMID 20351196, 27156127]; FGF8 [PMID 27156127]; FGF9 [PMID 22798350, 27156127]; FSHB [PMID 8263139, 17028438, 18535249, 19081562, 19501113, 22067323 and 12 more]; GDF9 [PMID 22366471, 27156127]; HSD17B1 [PMID 16054388, 18855374, 27156127]; HSD17B12 [PMID 16166196, 17280614, 17641292, 27156127]; HSD17B2 [PMID 16054388, 27156127]; HSD17B4 [PMID 16054388, 27156127]; HSD17B7 [PMID 16054388, 27156127]; IGF1 [PMID 17656051, 19081562, 21239528, 21315524, 22798350, 23152920 and 2 more]; IGF2 [PMID 24055520, 27156127].
SORBS1 has its state changed by LHB [PMID 8263139, 19394185, 23433069, 27156127]; NAMPT [PMID 23315983, 27156127]; PRL [PMID 2943108, 12650681, 27156127]; SULT1E1 [PMID 27156127]; TGFB1 [PMID 18635743, 27156127]; TNF [PMID 16030167, 27156127].
SORBS1 is affected by (-)-demecolcine [PMID 23649840]; 17beta-estradiol [PMID 27156127]; 2,2',4,4'-Tetrabromodiphenyl ether [PMID 31675489]; 2,4,6-tribromophenol [PMID 31675489]; 2,4-dibromophenyl 2,4,6-tribromophenyl ether [PMID 31675489]; 3,3',5,5'-tetrabromobisphenol A [PMID 31675489]; 3-isobutyl-1-methyl-7H-xanthine [PMID 28628672]; 5-aza-2'-deoxycytidine [PMID 21095227]; Aflatoxin B2 alpha [PMID 30157460]; Arsenic [PMID 21291286, 25304211]; CGP 52608 [PMID 28238834]; FR900359 [PMID 37730182]; Lactic Acid [PMID 30851411]; Licochalcone B [PMID 33647349]; N(alpha)-methyl-L-tryptophan [PMID 31054353]; N-methyl-4-phenylpyridinium [PMID 24810058]; S-(1,2-dichlorovinyl)-L-cysteine [PMID 35811015]; aflatoxin B1 [PMID 22100608, 30157460]; aldehyde [PMID 25014914]; amphotericin B [PMID 28534445]; aristolochic acid A [PMID 33212167]; benzo[a]pyrene [PMID 19770486, 20064835, 20106945, 21632981, 26238291, 27901495 and 1 more]; bisphenol A [PMID 30245210, 31601247, 31675489, 31715268, 32145629, 34186270]; butanal [PMID 26079696]; caffeine [PMID 35688186].
SORBS1 is affected by carbamazepine [PMID 25979313]; cisplatin [PMID 27392435]; clothianidin [PMID 31626844]; copper(II) chloride [PMID 17211630]; crocidolite asbestos [PMID 29523930]; cyclosporin A [PMID 20106945, 25562108]; decabromodiphenyl ether [PMID 31675489]; dexamethasone [PMID 22733784, 25047013, 28628672]; dorsomorphin [PMID 27188386]; doxorubicin [PMID 29803840]; ethyl methanesulfonate [PMID 23649840]; formaldehyde [PMID 23649840]; fulvestrant [PMID 31601247]; genistein [PMID 18847459]; indometacin [PMID 28628672]; isotretinoin [PMID 20436886]; lead(0) [PMID 28903495]; lipopolysaccharide [PMID 35811015]; methyl methanesulfonate [PMID 23649840]; methylarsonous acid [PMID 23487506]; nickel atom [PMID 25583101]; pentanal [PMID 26079696]; perfluorooctanoic acid [PMID 26879310]; progesterone [PMID 20864642]; propanal [PMID 26079696].
SORBS1 is affected by quercetin [PMID 35688186]; quercitrin [PMID 25193878]; rifampicin [PMID 24552687]; silicon dioxide [PMID 25351596]; testosterone enanthate [PMID 17440010]; trichostatin A [PMID 24935251]; triclosan [PMID 30510588]; urethane [PMID 28818685]; valproic acid [PMID 19101580, 23179753, 26272509, 27188386, 28001369].
SORBS1 is in a complex with ESR1; RORA.